Reaction: UDPglucose + Dolichyl phosphate <-> UDP + Dolichyl beta-D-glucosyl phosphate (SABIO-RK)

Homo sapiens: dolichyl-phosphate beta-glucosyltransferase (EC 2.4.1.117), ALG5 (Q9Y673). Source: Control of dolichyl phosphoglucose formation in human liver microsomes. Kinetic and inhibition studies of nucleosides, nucleotides and analogues of UDPglucose (PMID 2525927).
  Dolichyl phosphate + UDPglucose => UDP + Dolichyl beta-D-glucosyl phosphate; tissue liver; inhibited by Uridine; rate law Sequential; pH 5.3; Vmax 4.833e-09 ± 1.833e-09 mol s^-1 g^-1, Ki(Uridine) 0.00017 M, concentration(Dolichyl phosphate) 1.4e-06 to 1.02e-05 M, Km(UDPglucose) 3.3e-07 ± 4e-08 M, concentration(UDPglucose) 1e-07 to 1e-05 M
  Dolichyl phosphate + UDPglucose => Dolichyl beta-D-glucosyl phosphate + UDP; tissue liver; inhibited by Uridine; rate law Sequential; pH 7.2; concentration(UDPglucose) 1e-07 to 1e-05 M, Vmax 2.5e-09 ± 8.833e-10 mol s^-1 g^-1, Km(UDPglucose) 1.5e-07 ± 3e-08 M, concentration(Dolichyl phosphate) 1.4e-06 to 1.02e-05 M, Ki(Uridine) 0.0001 M